Fer (MGI:MGI:105917)
Organism: Mus musculus
Type: Gene Ontology causal activity model

Annotated activities:
- Fer acts causally upstream of or within signal transduction [direct assay: PMID 12192036]
- Fer acts causally upstream of or within chemotaxis [mutant phenotype: PMID 12192036]
- Fer acts causally upstream of or within protein phosphorylation [direct assay: PMID 12192036]
- Fer acts causally upstream of or within protein autophosphorylation [direct assay: PMID 12192036]
- Fer acts causally upstream of or within cell adhesion [mutant phenotype: PMID 12192036]
- Fer has protein binding; input Stat3 [physical interaction: PMID 12738762]
- Fer has protein binding; input Jak1 [physical interaction: PMID 12738762]
- Fer has protein kinase activity [direct assay: PMID 12192036]